Possible Homo sapiens genes, matched automatically to the figure's text: SFTPC, SFTPB, CSF2, SFTPA1, ABCA3

Caption: Surfactant metabolism. The contents of the lamellar body, including surfactant proteins and lipids, are secreted into the alveoli, where they form a phospholipid-rich film that is essential for preventing alveolar collapse. Approximately half of the alveolar surfactant pool is cleared through a GM-CSF-dependent alveolar macrophage pathway. Most of the remaining surfactant is taken up by the type II epithelial cell and recycled to the lamellar body, via the multivesicular body/late endosome (MVB/LE), for resecretion, while a portion is degraded in lysosomes. Biosynthesis of surfactant proteins and lipids is integrated with the recycling/degradation pathways to maintain intracellular and alveolar surfactant pool size. Mutations resulting in decreased GM-CSF (granulocyte macrophage colony-stimulating factor) signaling lead to increased alveolar surfactant pool size. Mutations in genes encoding SP-B and ABCA3 lead to altered lamellar body structure and loss of surfactant function. Mutations in genes encoding SP-C and possibly SP-A lead to misfolded protein that is degraded by the proteasome; failure to clear misfolded protein causes cytotoxicity and, ultimately, interstitial lung disease (ILD). Mutations in the gene encoding telomerase are also associated with cell death and ILD. Mutations in the gene SCL34A2 disrupt phosphate transport and are associated with formation of microliths in the alveolar airspaces. Biosynthetic pathways are shown in blue and catabolic pathways are colored red; the width of the arrow indicates the relative contribution of each pathway to metabolism.
Paper: Alveolar Surfactant Homeostasis and the Pathogenesis of Pulmonary Disease. Jeffrey A. Whitsett, et al. Annu Rev Med. ;61:105-119. PMC4127631, F1
Pathway figure: Surfactant metabolism
